Organism: Actinobacillus succinogenes (strain ATCC 55618 / DSM 22257 / CCUG 43843 / 130Z)

Member: NADPH-dependent 7-cyano-7-deazaguanine reductase, gene queF (Asuc_1201), UniProt A6VNL8, EC 1.7.1.13
  7-aminomethyl-7-carbaguanine + 2 NADP(+) = 7-cyano-7-carbaguanine + 2 NADPH + 3 H(+) [RHEA:13409]
  Location: Cytoplasm
  Evidence for the pathway: by sequence model
Member: Queuine tRNA-ribosyltransferase, gene tgt (Asuc_1056), UniProt A6VN75, EC 2.4.2.29
  7-aminomethyl-7-carbaguanine + guanosine(34) in tRNA = 7-aminomethyl-7-carbaguanosine(34) in tRNA + guanine [RHEA:24104]
  Cofactors: Zn(2+)
  Function: Catalyzes the base-exchange of a guanine (G) residue with the queuine precursor 7-aminomethyl-7-deazaguanine (PreQ1) at position 34 (anticodon wobble position) in tRNAs with GU(N) anticodons (tRNA-Asp, -Asn, -His and -Tyr). Catalysis occurs through a double-displacement mechanism. The nucleophile active site attacks the C1' of nucleotide 34 to detach the guanine base from the RNA, forming a covalent enzyme-RNA intermediate. The proton acceptor active site deprotonates the incoming PreQ1, allowing a nucleophilic attack on the C1' of the ribose to form the product. After dissociation, two additional enzymatic reactions on the tRNA convert PreQ1 to queuine (Q), resulting in the hypermodified nucleoside queuosine (7-(((4,5-cis-dihydroxy-2-cyclopenten-1-yl)amino)methyl)-7-deazaguanosine).
  Evidence for the pathway: by sequence model

Pathway: tRNA-queuosine biosynthesis (trna modification) in Actinobacillus succinogenes (strain ATCC 55618 / DSM 22257 / CCUG 43843 / 130Z).
